bisphenol A
Chironomus tentans, Comparative Toxicogenomics Database, MeSH C006780

Bisphenol A results in increased expression of mRNA:
- HBA, HBB, HSC70, HSP70 (PMID 16624371)
